Pathway figure: A model of the Fat/Hippo regulation of growth
Paper: The regulation of organ size in Drosophila. Alexander W Shingleton. Organogenesis. 2010 Apr-Jun;6(2):76-87. PMC2901811, F6
Text mining of the figure suggests these Homo sapiens genes: LATS1, CD36, MAT1A, SAV1, DACH1, NF2

Caption: A model of the Fat/Hippo regulation of growth. Dpp signaling may affect signaling through the pathway via its effects on Dachsous and Fat. Wingless signaling may affect the activity of Yorkie through Vestigial’s interaction with Scalloped, a Yorkie co-factor. How Vestigial affects the interaction between Yorkie and Scalloped is, however, unclear. Mechanical forces may affect the activity of Hippo through their effect on Merlin and Expanded. Solid lines indicate protein-protein binding, solid arrows indicate biochemical interactions, dotted arrows indicate genetic interactions, gray arrow indicates hypothetical interaction. Data from references 96, 99 and 103.
